Organism: Homo sapiens

Complexes listed under this subunit:
1. LIAS x3, [this subunit] x3 [PDB, hu.MAP3; PDB:9c19, PDB:8ugo]

Subunit: GCSH